Kinetic measurements of one enzymatic reaction
Homo sapiens: phosphatidate phosphatase (EC 3.1.3.4), PLPP4 (Q5VZY2). Source: Cloning and characterization of DPPL1 and DPPL2, representatives of a novel type of mammalian phosphatidate phosphatase (PMID 17590538).
  forward direction; recombinant; 37 °C; concentration(unknown compound) 4e-07 M, Km(Dioctanoyl phosphatidic acid) 0.000506 ± 4.5e-05 M
Homo sapiens: phosphatidate phosphatase (EC 3.1.3.4), PLPP5 (Q8NEB5). Source: Cloning and characterization of DPPL1 and DPPL2, representatives of a novel type of mammalian phosphatidate phosphatase (PMID 17590538).
  forward direction; recombinant; 37 °C; concentration(unknown compound) 2.5e-09 M, Km(Dioctanoyl phosphatidic acid) 0.000277 ± 2.6e-05 M

Reaction: H2O + Dioctanoyl phosphatidic acid <-> Phosphate + sn-1,2-Dioctanoylglycerol (SABIO-RK)